# CRTC1 (CREB regulated transcription coactivator 1)

Organism: Homo sapiens
Source: CollecTRI2
Regulator class: transcription cofactor
Content: signed links from curated resources and from text mining of abstracts (ExTRI2); counts in brackets are statements of an increase or a decrease

Activated targets (49):
- ADCYAP1 (adenylate cyclase activating polypeptide 1): ExTRI2; PMID 27383213
- AKT1S1 (AKT1 substrate 1): ExTRI2; PMID 23226094
- AREG (amphiregulin): ExTRI2 (5 up, 0 down); PMID 26300003, 19185385, 35251626, 26805187, 27393417, 23975434
- BDNF (brain derived neurotrophic factor): ExTRI2 (18 up, 2 down); PMID 27060162, 22592058, 34274327, 24965890, 20631169, 30697736, 22179316, 28431607 and 6 more
- CALCA (calcitonin related polypeptide alpha): ExTRI2; PMID 24855942
- CARTPT (CART prepropeptide): ExTRI2 (3 up, 0 down); PMID 18758446
- CDT1 (chromatin licensing and DNA replication factor 1): ExTRI2; PMID 30316513
- CREB1 (cAMP responsive element binding protein 1): ExTRI2 (3 up, 1 down); PMID 28244951, 22236576, 21220102, 18486532, 31672960
- CRH (corticotropin releasing hormone): ExTRI2; PMID 20080871
- DSPP (dentin sialophosphoprotein): ExTRI2; PMID 21763898
- EGFR (epidermal growth factor receptor): ExTRI2; PMID 19185385
- EIF4EBP1 (eukaryotic translation initiation factor 4E binding protein 1): ExTRI2 (2 up, 0 down); PMID 31338091, 25449137
- ENTPD1 (ectonucleoside triphosphate diphosphohydrolase 1): ExTRI2 (2 up, 0 down); PMID 37541638
- FN1 (fibronectin 1): ExTRI2; PMID 21613227
- FOS (Fos proto-oncogene, AP-1 transcription factor subunit): ExTRI2 (3 up, 0 down); PMID 20631169, 27587263, 19164581
- FSHB (follicle stimulating hormone subunit beta): ExTRI2; PMID 21986493
- GCG (glucagon): ExTRI2; PMID 25737949
- GCM1 (GCM transcription factor 1): ExTRI2; PMID 18495750
- GJA1 (gap junction protein alpha 1): ExTRI2; PMID 18495750
- GRIN2B (glutamate ionotropic receptor NMDA type subunit 2B): ExTRI2 (2 up, 0 down); PMID 27060162, 26919478
- ID1 (inhibitor of DNA binding 1): ExTRI2; PMID 31672960
- IL6 (interleukin 6): ExTRI2; PMID 26300003
- JUN (Jun proto-oncogene, AP-1 transcription factor subunit): ExTRI2; PMID 19164581
- KISS1 (KiSS-1 metastasis suppressor): ExTRI2 (3 up, 0 down); PMID 18758446, 20800054, 20026241
- MBP (myelin basic protein): ExTRI2; PMID 37812361
- MIR132 (microRNA 132): ExTRI2 (2 up, 0 down); PMID 26919478, 26797246
- MIR212 (microRNA 212): ExTRI2; PMID 26797246
- MITF (melanocyte inducing transcription factor): ExTRI2; PMID 20819186
- NFE2L2 (NFE2 like bZIP transcription factor 2): ExTRI2; PMID 30504425
- NR4A1 (nuclear receptor subfamily 4 group A member 1): ExTRI2; PMID 21986493
- NR4A2 (nuclear receptor subfamily 4 group A member 2): ExTRI2 (5 up, 1 down); PMID 26300003, 36931707, 20631169, 24714697, 20010869, 24035723
- NTRK1 (neurotrophic receptor tyrosine kinase 1): ExTRI2; PMID 29533464
- NTRK2 (neurotrophic receptor tyrosine kinase 2): ExTRI2; PMID 22592058
- ORC3 (origin recognition complex subunit 3): ExTRI2; PMID 30316513
- PARK7 (Parkinsonism associated deglycase): ExTRI2; PMID 21426932
- POMC (proopiomelanocortin): ExTRI2; PMID 25737949
- PPARG (peroxisome proliferator activated receptor gamma): ExTRI2; PMID 31338091
- PPARGC1A (PPARG coactivator 1 alpha): ExTRI2, TRRUST (6 up, 0 down); PMID 10893434, 27034888, 22589249, 16980408, 27404111
- PTGS2 (prostaglandin-endoperoxide synthase 2): ExTRI2; PMID 26300003, 25465874
- RGS2 (regulator of G protein signaling 2): ExTRI2 (3 up, 0 down); PMID 30521840
- RPS6 (ribosomal protein S6): ExTRI2; PMID 22168436, 21239477
- RPS6KB1 (ribosomal protein S6 kinase B1): ExTRI2 (3 up, 1 down); PMID 20177060, 22168436, 27742835, 25449137, 24478451, 23226094
- RPS6KB2 (ribosomal protein S6 kinase B2): ExTRI2; PMID 22168436
- SIK1 (salt inducible kinase 1): ExTRI2 (2 up, 0 down); PMID 19244510, 23993098
- SOX10 (SRY-box transcription factor 10): ExTRI2; PMID 30809299
- SREBF1 (sterol regulatory element binding transcription factor 1): ExTRI2; PMID 31338091
- TFAM (transcription factor A, mitochondrial): ExTRI2; PMID 22589249
- TYR (tyrosinase): ExTRI2; PMID 29556371
- VGF (VGF nerve growth factor inducible): ExTRI2 (2 up, 0 down); PMID 30697736

Repressed targets (21):
- AGMAT (agmatinase (putative)): ExTRI2 (0 up, 2 down); PMID 27404284
- ATP6V0A1 (ATPase H+ transporting V0 subunit a1): ExTRI2; PMID 31041524
- CDC5L (cell division cycle 5 like): ExTRI2; PMID 25263563
- DLG4 (discs large MAGUK scaffold protein 4): ExTRI2; PMID 34455934
- DSC3 (desmocollin 3): ExTRI2; PMID 32045480
- FABP4 (fatty acid binding protein 4): ExTRI2; PMID 33912553
- ICAM1 (intercellular adhesion molecule 1): ExTRI2; PMID 35556215
- IRS2 (insulin receptor substrate 2): ExTRI2 (1 up, 1 down); PMID 27742835
- LINC00473 (long independently transcribed non-coding RNA 473): ExTRI2 (3 up, 1 down); PMID 29353885
- MAPK1 (mitogen-activated protein kinase 1): ExTRI2 (0 up, 2 down); PMID 22556409, 30521840
- MCM3 (minichromosome maintenance complex component 3): ExTRI2 (1 up, 1 down); PMID 30316513
- NEDD9 (neural precursor cell expressed, developmentally down-regulated 9): ExTRI2; PMID 23074285
- NPR1 (natriuretic peptide receptor 1): ExTRI2; PMID 30156471, 22118465
- NR1H3 (nuclear receptor subfamily 1 group H member 3): ExTRI2; PMID 27869139
- OAZ1 (ornithine decarboxylase antizyme 1): ExTRI2; PMID 22157018
- PRKAB1 (protein kinase AMP-activated non-catalytic subunit beta 1): ExTRI2; PMID 34638732
- REG1B (regenerating family member 1 beta): ExTRI2; PMID 35901970
- SGK1 (serum/glucocorticoid regulated kinase 1): ExTRI2 (1 up, 1 down); PMID 20735411, 25568666
- SLC25A19 (solute carrier family 25 member 19): ExTRI2; PMID 31041524
- STK11 (serine/threonine kinase 11): ExTRI2; PMID 25465874
- TLR2 (toll like receptor 2): ExTRI2; PMID 35556215

Targets with no sign in the literature, given a positive sign by the database's default rules (23):
- FGF1 (fibroblast growth factor 1): ExTRI2; PMID 29477835, 28076781
- CYP19A1 (cytochrome P450 family 19 subfamily A member 1): ExTRI2; PMID 26946412
- MYC (MYC proto-oncogene, bHLH transcription factor): ExTRI2; PMID 35597236
- MAF1 (MAF1 negative regulator of RNA polymerase III): ExTRI2; PMID 38143800, 21326948
- STAT3 (signal transducer and activator of transcription 3): ExTRI2; PMID 20124472
- SLC6A1 (solute carrier family 6 member 1): ExTRI2; PMID 22039046
- FLT1 (fms related receptor tyrosine kinase 1): ExTRI2; PMID 24714697
- POLI (DNA polymerase iota): ExTRI2; PMID 19934660
- AGRP (agouti related neuropeptide): ExTRI2; PMID 26159924
- TRPV6 (transient receptor potential cation channel subfamily V member 6): ExTRI2; PMID 15589160
- HES1 (hes family bHLH transcription factor 1): ExTRI2; PMID 24714697
- HES5 (hes family bHLH transcription factor 5): ExTRI2; PMID 14720503
- PTPA (protein phosphatase 2 phosphatase activator): ExTRI2; PMID 30316513
- ASCL1 (achaete-scute family bHLH transcription factor 1): ExTRI2; PMID 14720503
- PNPLA2 (patatin like domain 2, triacylglycerol lipase): ExTRI2; PMID 20068142
- PIKFYVE (phosphoinositide kinase, FYVE-type zinc finger containing): ExTRI2; PMID 33157024
- IDE (insulin degrading enzyme): ExTRI2; PMID 23826334
- WDR45B (WD repeat domain 45B): ExTRI2; PMID 37620393
- CXCL8 (C-X-C motif chemokine ligand 8): ExTRI2; PMID 18784253
- HIF1A (hypoxia inducible factor 1 subunit alpha): ExTRI2; PMID 18762723
- LARS1 (leucyl-tRNA synthetase 1): ExTRI2; PMID 22525334
- LIPE (lipase E, hormone sensitive type): ExTRI2; PMID 20068142
- PER2 (period circadian regulator 2): ExTRI2; PMID 33837202
